Trim46 (MGI:MGI:2673000)
Organism: Mus musculus
Type: Gene Ontology causal activity model

Annotated activities:
- Trim46 has microtubule binding [sequence orthology: PMID 26671463]
- Trim46 acts causally upstream of or within microtubule bundle formation [mutant phenotype: PMID 26671463]
- Trim46 acts causally upstream of or within protein localization to axon (input Mapt) [mutant phenotype: PMID 26671463]
- Trim46 acts causally upstream of or within neuron migration [direct assay: PMID 26671463]
- Trim46 acts causally upstream of or within anterograde synaptic vesicle transport [mutant phenotype: PMID 26671463]
- Trim46 acts causally upstream of or within microtubule cytoskeleton organization (occurs in proximal neuron projection) [mutant phenotype: PMID 26671463]
- Trim46 acts causally upstream of or within protein localization to axon (input Map2) [mutant phenotype: PMID 26671463]
- Trim46 acts causally upstream of or within axonogenesis [mutant phenotype: PMID 26671463]
Other statements:
- Trim46 (located in axon initial segment) [direct assay: PMID 26671463]
- Trim46 (located in microtubule cytoskeleton) [sequence orthology: PMID 26671463]
- Trim46 (located in proximal neuron projection) [mutant phenotype: PMID 26671463]